# TBX22
Organism: Homo sapiens
Identifier: Q9Y458
Protein name: T-box transcription factor TBX22

Regulation collected from pathway and interaction resources:
- ETS1 (Protein C-ets-1) induces transcription of TBX22 [SIGNOR; PMID 25373698]
- Binding partners, no direction known: VENTX [HuRI, IntAct; PMID 25416956, 32296183]

Intercellular roles and location: intracellular